MNXR156554: Lipopolysaccharide with a very long O-antigenconsisting of 15 repeat unitsgroup O:58 export

Reaction: Extracellular lipopolysaccharide group O:58 with a very long O antigen polysaccharide (MNXM1092174) [side 1] = Extracellular lipopolysaccharide group O:58 with a very long O antigen polysaccharide (MNXM1092174) [side 2]
Mass and charge balanced. Transport between compartments.

The same reaction in each source database:
- BiGG EX_LPS58_VL_e (Lipopolysaccharide with a very long O-antigenconsisting of 15 repeat unitsgroup O:58 export): Extracellular lipopolysaccharide group O:58 with a very long O antigen polysaccharide [model boundary] = Extracellular lipopolysaccharide group O:58 with a very long O antigen polysaccharide [extracellular]
- BiGG LPS58TVL (Lipopolysaccharide with very long O-antigen consisting of 100 repeat units group O:58 lpt translocase via ATP binding cassette): Extracellular lipopolysaccharide group O:58 with a very long O antigen polysaccharide [extracellular] = Extracellular lipopolysaccharide group O:58 with a very long O antigen polysaccharide [periplasm]
